Curated chemical-gene interactions, Comparative Toxicogenomics Database
Organism: Homo sapiens

The compound results in decreased phosphorylation of protein:
- RB1 (PMID 14959856)

Compound: chloramine (MeSH C030816)
